Reaction: 3-O-(beta-D-glucosyl)-L-seryl-[EGF-like domain protein] + UDP = L-seryl-[EGF-like domain protein] + UDP-alpha-D-glucose
Not balanced or not checked.
Compounds:
- 3-O-(beta-D-glucosyl)-L-seryl-[EGF-like domain protein] (MNXM1090927; rheaG:14610)
- UDP (MNXM1102128; chebi:58223), C9H11N2O12P2, charge -3, SMILES O=C1C=CN([C@@H]2O[C@H](COP(=O)([O-])OP(=O)([O-])[O-])[C@@H](O)[C@H]2O)C(=O)N1
- L-seryl-[EGF-like domain protein] (MNXM1091198; rheaG:16010)
- UDP-alpha-D-glucose (MNXM1364019; chebi:58885), C15H22N2O17P2, charge -2, SMILES O=C1C=CN([C@@H]2O[C@H](COP(=O)([O-])OP(=O)([O-])O[C@H]3O[C@H](CO)[C@@H](O)[C@H](O)[C@H]3O)[C@@H](O)[C@H]2O)C(=O)N1

The same reaction in each source database:
- Rhea: L-seryl-[EGF-like domain protein] + UDP-alpha-D-glucose = 3-O-(beta-D-glucosyl)-L-seryl-[EGF-like domain protein] + UDP + H(+)

Names: EGF-domain serine glucosyltransferase
EC numbers: 2.4.1.376 (EGF-domain serine glucosyltransferase)
Source identifiers: Rhea 58116
MetaNetX MNXR171046
